Organism: Homo sapiens

Receptors in cell-cell communication lists:
1. MTNR1B (Melatonin receptor type 1B): listed by CellPhoneDB (via LIANA), LIANA consensus, NicheNet v1, NicheNet v2, Qiao 2014; predicted
2. NTRK1 (High affinity nerve growth factor receptor): listed by CellPhoneDB (via LIANA), LIANA consensus, NicheNet v1, NicheNet v2; predicted
3. CD74 (HLA class II histocompatibility antigen gamma chain): listed by CellPhoneDB (via LIANA), LIANA consensus, NicheNet v2
4. P2RY6 (P2Y purinoceptor 6): listed by CellPhoneDB (via LIANA), LIANA consensus, NicheNet v2
5. SORT1 (Sortilin): listed by CellPhoneDB (via LIANA), NicheNet v1, NicheNet v2; predicted
6. NTSR2 (Neurotensin receptor type 2): listed by NicheNet v1, NicheNet v2
7. PDGFRB (Platelet-derived growth factor receptor beta): listed by NicheNet v1, Qiao 2014; predicted
8. ATP5B: listed by NicheNet v1; predicted
9. BCAP31 (B-cell receptor-associated protein 31): listed by Qiao 2014
10. CD8A (T-cell surface glycoprotein CD8 alpha chain): listed by NicheNet v1; predicted
11. EGFR (Epidermal growth factor receptor): listed by NicheNet v1; predicted
12. FOLR1 (Folate receptor alpha): listed by NicheNet v1; predicted
13. IL20RA (Interleukin-20 receptor subunit alpha): listed by Qiao 2014
14. ITGA4 (Integrin alpha-4): listed by NicheNet v1; predicted
15. NCSTN (Nicastrin): listed by NicheNet v1; predicted
16. NOTCH1 (Neurogenic locus notch homolog protein 1): listed by NicheNet v1; predicted
17. NOTCH2 (Neurogenic locus notch homolog protein 2): listed by NicheNet v1; predicted
18. NOTCH3 (Neurogenic locus notch homolog protein 3): listed by NicheNet v1; predicted
19. NRBF2 (Nuclear receptor-binding factor 2): listed by Qiao 2014
20. PHB2 (Prohibitin-2): listed by Qiao 2014
21. PTPRH (Receptor-type tyrosine-protein phosphatase H): listed by Qiao 2014
22. RRBP1 (Ribosome-binding protein 1): listed by Qiao 2014
23. SPHK1 (Sphingosine kinase 1): listed by NicheNet v1; predicted
24. VCAM1 (Vascular cell adhesion protein 1): listed by NicheNet v1; predicted

Ligand: COPA
Protein name: Coatomer subunit alpha